Compound: Archaeal dolichyl 3-O-(2,3-diacetamido-2,3-dideoxy-beta-D-glucuronsyl)-N-acetyl-alpha-D-glucosaminyl phosphate
KEGG compound C21213
Also called: Dol-P-GlcNAc-Glc-2,3-diNAcA

Properties:
Formula: C38H66N3O15P(C5H8)n

Reactions:
UDP-2,3-diacetamido-2,3-dideoxy-alpha-D-glucuronate + Archaeal dolichyl N-acetyl-alpha-D-glucosaminyl phosphate <=> UDP + Archaeal dolichyl 3-O-(2,3-diacetamido-2,3-dideoxy-beta-D-glucuronsyl)-N-acetyl-alpha-D-glucosaminyl phosphate (R11224, EC 2.4.1.335)

Classification:
Lipids > PR  Prenol lipids > PR03 Polyprenols > PR0308 Dolichol monophosphates

Comment:
n = 7-8

Cross-references:
PubChem: 315431328
